Organism: Homo sapiens

Complexes listed under this subunit:
- [this subunit] x3 [PDB; PDB:4icx, PDB:6flk]

Subunit: CEP120